Organism: Helicobacter pylori (strain J99 / ATCC 700824) (Campylobacter pylori J99)

Member: tRNA (guanine-N(7)-)-methyltransferase, gene trmB (jhp_0684), UniProt Q9ZL96, EC 2.1.1.33
  guanosine(46) in tRNA + S-adenosyl-L-methionine = N(7)-methylguanosine(46) in tRNA + S-adenosyl-L-homocysteine [RHEA:42708]
  Function: Catalyzes the formation of N(7)-methylguanine at position 46 (m7G46) in tRNA.
  Evidence for the pathway: by sequence model

Pathway: N(7)-methylguanine-tRNA biosynthesis (trna modification) in Helicobacter pylori (strain J99 / ATCC 700824) (Campylobacter pylori J99).
